MNXR146123: fatty-acyl-ACP hydrolase

Reaction: Phthiocerol precursor (MNXM5898) + ACP (MNXM740696) = Phthiocerol precursor bound ACP (MNXM5899) + H2O (WATER)
Not balanced or not checked.

The same reaction in each source database:
- ModelSEED rxn10699 (fatty-acyl-ACP hydrolase; PREPHACPH): H2O + phthiocerol precursor bound ACP = ACP + phthiocerol precursor
